SULT1A1 (Homo sapiens): relations recorded in Comparative Toxicogenomics Database
Pathway Commons computed the links between genes from records about chemicals. Many just mean that two genes share a chemical or a treatment in the cited papers.

SULT1A1 catalyses a step that follows the step catalysed by AKR1C3 [PMID 11181495, 16517757, 17433394, 19010312, 20036328]; CALY [PMID 10623578, 30753204]; CAT [PMID 10623578, 11435997]; CGB3 [PMID 11181495, 16517757, 17433394, 22429990]; CGB5 [PMID 11181495, 16517757, 17433394, 22429990]; CGB8 [PMID 11181495, 16517757, 17433394, 22429990]; CYP19A1 [PMID 9435150, 11181495, 16024248, 16030167, 16054388, 16517757 and 5 more]; CYP1A1 [PMID 11181495, 12067565, 16167840, 17279779, 26940682, 29596660]; CYP1A2 [PMID 11181495, 12067565, 15616152, 16167840, 17279779, 17909072 and 4 more]; CYP1B1 [PMID 11181495, 12067565, 15616152, 17279779, 17293380, 19666078 and 2 more]; CYP2A6 [PMID 10616189, 11181495, 11376561, 11393269, 11927840, 12401345 and 3 more]; CYP2C19 [PMID 9714305, 11181495, 12067565, 15616152, 16517757, 17279779 and 3 more]; CYP2D6 [PMID 10623578, 11181495, 17279779, 26763401]; CYP2E1 [PMID 15051535, 17433394]; DIO1 [PMID 1400883, 7593630, 8126143, 9463486, 10199779, 10512730 and 9 more]; DIO2 [PMID 1400883, 7593630, 8126143, 9463486, 10199779, 10403186 and 10 more]; DIO3 [PMID 1400883, 7593630, 8126143, 9463486, 10199779, 10512730 and 5 more]; DISC1 [PMID 10623578, 26754951]; FSHB [PMID 11181495, 16517757, 17028438, 17433394, 18535249, 29273543]; GDNF [PMID 10623578, 12213621]; HMOX1 [PMID 10623578, 18799798]; HSD17B1 [PMID 11181495, 16054388, 16517757, 17433394, 18855374]; HSD17B12 [PMID 11181495, 16166196, 16517757, 17280614, 17433394, 17641292]; HSD17B2 [PMID 11181495, 16054388, 16517757, 17433394]; HSD17B4 [PMID 11181495, 16054388, 16517757, 17433394].
SULT1A1 catalyses a step that follows the step catalysed by HSD17B7 [PMID 11181495, 16054388, 16517757, 17433394]; IGF2 [PMID 11181495, 16517757, 17433394, 24055520]; SLC18A2 [PMID 10623578, 18533268, 29908239]; SLC22A1 [PMID 17293380, 24947867]; SLC22A3 [PMID 9830022, 10623578, 20858707]; SLC29A4 [PMID 10623578, 20858707]; SLC6A3 [PMID 10623578, 11719704, 16005927, 17250655, 18614672, 19032594 and 6 more]; SLCO1A2 [PMID 17293380, 24947867]; SLCO1B1 [PMID 17293380, 24947867]; SLCO1B3 [PMID 17293380, 24947867]; SLCO2A1 [PMID 17293380, 24947867]; SLCO2B1 [PMID 17293380, 24947867]; SLCO5A1 [PMID 17293380, 24947867]; SNCA [PMID 10623578, 17131421, 19032594, 22319455, 27026137]; TGFB1 [PMID 11181495, 16517757, 17433394, 18635743]; TNF [PMID 10623578, 11181495, 14999072, 16030167, 16517757, 17433394]; TRAP1 [PMID 10623578, 22319455]; VDR [PMID 10623578, 27450565].
SULT1A1 catalyses a step that precedes the step catalysed by CYP1A2 [PMID 29285606, 30120701]; CYP2B6 [PMID 29285606, 30120701]; CYP2C19 [PMID 29285606, 30120701]; CYP2C8 [PMID 29285606, 30120701]; CYP2C9 [PMID 29285606, 30120701]; CYP2D6 [PMID 29285606, 30120701]; CYP3A4 [PMID 29285606, 30120701]; CYP3A5 [PMID 29285606, 30120701].
SULT1A1 changes the state of AREG [PMID 23159501, 24307569]; CSF2 [PMID 23159501, 24307569]; CXCL8 [PMID 21757418, 22331494, 23159502, 24307569]; HPRT1 [PMID 7728948, 17483118, 25243916, 26940682, 27913846]; IL1B [PMID 23159501, 23159502, 24307569]; IL6 [PMID 23159501, 23159502, 24307569, 25219656, 31268311]; MMP2 [PMID 24307569, 26179980]; TNF [PMID 23159501, 24307569, 31268311]; TP53 [PMID 21756780, 24307569].
SULT1A1 controls consumption of (+)-catechin [PMID 17293380]; (S)-naringenin; (S)-ropivacaine [PMID 10460806]; 1-Hydroxypyrene [PMID 14570759, 24140465]; 1-naphthol [PMID 14508638, 15684482]; 17alpha-ethynylestradiol [PMID 10623578, 15483196]; 17beta-estradiol [PMID 11181495, 16517757, 17433394]; 2-Amino-3-methyl-9H-pyrido[2,3-b]indole [PMID 28160022]; 2-Amino-9H-pyrido[2,3-b]indole [PMID 28160022]; 2-hydroxy-17beta-estradiol [PMID 16517757]; 2-methoxy-17beta-estradiol [PMID 16517757]; 2-naphthylamine [PMID 17433394]; 3'-phospho-5'-adenylyl sulfate [PMID 11425650]; 3,3',5-triiodo-L-thyronine [PMID 11739018]; 3-Hydroxybenzo[a]pyrene; 4-Hydroxy-N-desmethyltamoxifen [PMID 30120701]; 4-chlorobiphenyl [PMID 23584369]; 4-methylumbelliferone [PMID 11181495]; 4-nitrophenol [PMID 8697101, 9566739, 9852044, 10623578, 11181495, 12039030 and 6 more]; 4-nonylphenol [PMID 10623578]; 4-octylphenol [PMID 10623578]; 5-Hydroxytryptophol [PMID 11181495]; 5-hydroxyindole [PMID 11181495]; 5-hydroxymethylfurfural [PMID 22349055, 25370010]; 6-hydroxymelatonin.
SULT1A1 controls consumption of Flavonoids analog [PMID 16517757]; Glu-P-1 [PMID 28160022]; Glu-P-2 [PMID 28160022]; N-hydroxy-4-aminobiphenyl [PMID 9034160, 10503886, 12372849, 17433394]; N-hydroxy-PhIP [PMID 12067565, 26940682, 29596660]; PhIP [PMID 14973106, 26940682, 28160022]; Resveratrol [PMID 16418064, 17293380]; Thyroxine [PMID 11739018]; afimoxifene [PMID 16517757, 30120701]; amine [PMID 15122594]; apigenin [PMID 17293380]; aristolochic acid A [PMID 27207664]; benzene [PMID 17479406]; benzo[a]pyrene [PMID 11181495]; benzo[a]pyrene-7,8-dione [PMID 22782890]; benzyl alcohol [PMID 26663444]; bisphenol A [PMID 10623578, 11425650, 12206822]; caffeic acid [PMID 17433394]; catechol [PMID 17433394]; chrysin [PMID 17293380]; diethylstilbestrol [PMID 10623578]; dopamine [PMID 10623578]; estrone [PMID 10623578]; furfuryl alcohol [PMID 25053625, 25370010]; harmol.
SULT1A1 controls consumption of heterocyclic compound [PMID 15743503]; lidocaine [PMID 10460806]; minoxidil [PMID 11181495]; phentolamine [PMID 11181495]; pinocembrin [PMID 11181495]; polycyclic arene [PMID 15122594, 15743503]; quercetin [PMID 17293380]; salicylamide; serotonin [PMID 11181495]; tamoxifen [PMID 30120701]; triclosan [PMID 30776358]; troglitazone [PMID 11181495]; umbelliferone [PMID 11181495].
SULT1A1 controls production of N-Desmethyltamoxifen [PMID 30120701].
SULT1A1 has its expression controlled by NOG [PMID 27188386]; TGFB1 [PMID 30165855].
SULT1A1 is affected by 1-Hydroxypyrene [PMID 14570759]; 17beta-estradiol [PMID 30165855]; 2,2',3,4,4',5',6-Heptabromodiphenyl ether [PMID 16601080]; 2,2',4,4'-Tetrabromodiphenyl ether [PMID 16601080]; 2,3,7,8-tetrachlorodibenzodioxine [PMID 33811995]; 2,4,6-tribromophenol [PMID 31675489]; 2,4-dibromophenyl 2,4,6-tribromophenyl ether [PMID 16601080]; 2,5-dihydroxybenzoic acid [PMID 16308312, 16443358]; 2-methylcholine [PMID 21179406]; 3'-phospho-5'-adenylyl sulfate; 3,3',5,5'-tetrabromobisphenol A [PMID 16601080, 31675489]; 3,3',5-triiodo-L-thyronine [PMID 15531517]; 3,3'-diiodothyronine [PMID 15531517]; 3-methylcholanthrene [PMID 33811995]; 4-bromophenyl 2,4-dibromophenyl ether [PMID 16601080]; 4-hydroxybenzoic acid [PMID 16308312]; 4-nitrophenol [PMID 12206822]; 5-hydroxymethylfurfural [PMID 22563731]; Aloe emodin [PMID 27633141]; Arsenic Trioxide [PMID 22521957]; Bisphenol B [PMID 34186270]; L-ascorbic acid [PMID 21144891]; Lithium [PMID 19949822]; N,N-diethyl-m-toluamide [PMID 27091632]; N,N-dimethylformamide [PMID 14570759].
SULT1A1 is affected by N-hydroxy-4-aminobiphenyl [PMID 17433394]; PhIP [PMID 15059925, 17433394, 22138251, 29549414, 31542801]; Resveratrol [PMID 22096581]; Rhein [PMID 27633141]; SB 203580 [PMID 16308312]; Thyroxine [PMID 15531517]; Triiodothyronine, Reverse [PMID 15531517]; acetonitrile [PMID 14570759]; actinomycin D [PMID 16308312]; aflatoxin B1 [PMID 19770486, 27153756, 29549414, 30157460, 33811995]; all-trans-retinoic acid [PMID 33167477]; anthra[1,9-cd]pyrazol-6(2H)-one [PMID 16308312]; benzo[a]pyrene [PMID 19770486, 27901495, 29549414, 30439556]; benzo[e]pyrene [PMID 30157460]; biphenyl-4-amine [PMID 17433394]; bisphenol A [PMID 30903817, 31675489]; bisphenol F [PMID 34186270]; butyric acid [PMID 30439556]; cafestol [PMID 15680679]; chlorophenol [PMID 16413005]; chrysophanol [PMID 27633141]; cisplatin [PMID 27392435]; crocidolite asbestos [PMID 29279043, 29523930]; cycloheximide [PMID 16308312]; cyclosporin A [PMID 19770486, 20106945, 25562108].
SULT1A1 is affected by cylindrospermopsin [PMID 23726867]; daidzein [PMID 15531517]; decabromodiphenyl ether [PMID 31675489]; deguelin [PMID 33512557]; dimethyl sulfoxide [PMID 14570759]; dioxygen [PMID 33811995]; dorsomorphin [PMID 27188386]; doxorubicin [PMID 29803840]; emodin [PMID 27633141]; entinostat [PMID 26272509, 27188386]; ethanol [PMID 14570759]; ethyl methanesulfonate [PMID 23649840]; fenbuconazole [PMID 15942997]; fipronil [PMID 27091632]; folic acid [PMID 15986412]; formaldehyde [PMID 23649840]; gallic acid [PMID 16308312, 16443358]; genistein [PMID 15531517]; glycidyl methacrylate [PMID 36641056]; hydrogen peroxide [PMID 21179406]; kahweol [PMID 15680679]; meclofenamic acid [PMID 17073578]; mefenamic acid [PMID 11181495, 29596660]; mercury dibromide [PMID 26272509, 27188386]; methanol [PMID 14570759].
SULT1A1 is affected by methapyrilene [PMID 30157460]; methotrexate [PMID 15986412]; methyl methanesulfonate [PMID 23649840]; nimesulide [PMID 17073578]; p-Coumaric acid [PMID 16308312, 16443358]; p-chloromercuribenzoic acid [PMID 26272509, 27188386]; p-coumaric acid [PMID 16308312, 16443358]; panobinostat [PMID 27188386]; paracetamol [PMID 18246545, 26772156, 29067470, 33811995]; pentachlorophenol [PMID 16601080, 25243916]; phenylmercury acetate [PMID 26272509, 27188386]; physcion [PMID 27633141]; picoxystrobin [PMID 33512557]; piroxicam [PMID 17073578]; polychlorobiphenyl [PMID 15929889, 16413005, 21334430, 21913674]; quercetin [PMID 12206822, 21632981]; rotenone [PMID 33512557]; sodium arsenite [PMID 24570342]; sodium chloride [PMID 11425650, 15531517]; sunitinib [PMID 31533062]; trichostatin A [PMID 24935251]; valproic acid [PMID 23179753, 24935251, 26272509, 27188386, 28001369, 29427782]; xanthohumol [PMID 22138251].